Organism: Homo sapiens

Ligands in cell-cell communication lists:
- (-)-alpha-Narcotine: listed by MetaLinksDB; metabolite binding; score 911
- (±)-alpha-Narcotine: listed by MetaLinksDB; metabolite binding; score 907
- 2-Ethylpyrazine: listed by MetaLinksDB; metabolite binding; score 900
- Amygdalin: listed by MetaLinksDB; metabolite binding; score 900
- Arbutin: listed by MetaLinksDB; metabolite binding; score 900
- Coumarin: listed by MetaLinksDB; metabolite binding; score 900
- Isohumulone A: listed by MetaLinksDB; metabolite binding; score 900
- Quassin: listed by MetaLinksDB; metabolite binding; score 900

Receptor: TAS2R5
Protein name: Taste receptor type 2 member 5